Automatic matches of the figure's words to Homo sapiens gene names (unchecked): IRS1, PIK3CA, PIK3CB, PIK3CD, PIK3CG, PIK3R3, PIK3R4, PIK3R5, PIK3R6, PIK3R1, PIK3R2, AKT1, AKT2, AKT3, NOS3, ENO4, NFKB1, MTOR

Caption: The proposed mechanism through which total osteocalcin/ucOC has been reported to elicit atheroprotective functions in vascular cells. By improving metabolic outcomes, total osteocalcin/ucOC reduces pathological mechanisms, including autophagy, apoptosis, and ER stress, through the β-subunit of the insulin receptor (IRβ) and via the IRS-1/PI3K/Akt/NF-кβ/mTOR signaling pathway. Vascular function is improved via the PI3K/Akt/eNOS signaling pathway which stimulates NO in the smooth muscle cells. ucOC = undercarboxylated osteocalcin, PI3K = phosphoinositide 3-kinase, Akt = protein kinase B, eNOS = endothelial nitric oxide synthase, NO = nitric oxide, IRβ = insulin receptor β, IRS-1 = insulin receptor substrate 1, NF-кβ = nuclear factor kappa β, mTOR = mammalian target of rapamycin, ER = endoplasmic reticulum.
Paper: Potential Role for Osteocalcin in the Development of Atherosclerosis and Blood Vessel Disease. Alexander Tacey, et al. Nutrients. 2018 Oct;10(10):1426. PMC6213520, F1
Pathway figure: Osteocalcin/ucOC and atheroprotective functions in vascular cells
